ModelSEED biochemistry: EC 1.4.3 (part 1 of 2)

137 reactions.

H2O + O2 + L-Arginine <=> NH3 + H2O2 + 2-Oxoarginine
  ARG-OXIDATION-RXN.c, rxn00398; EC 1.4.3.-, 1.4.3.2; MetaCyc ARG-OXIDATION-RXN
H2O + O2 + gamma-L-Glutamylputrescine => NH3 + H2O2 + gamma-glutamyl-gamma-butyraldehyde
  R07415, rxn05124; EC 1.4.3.-, 1.4.3.M3; KEGG R07415; MetaCyc RXN0-3921; Rhea 28414, 28415, 28416, 28417
O2 + L-Tryptophan => H2O2 + 2-imino-3-(indol-3-yl)propanoate
  RXN-10922.c, rxn21218; EC 1.4.3.-, 1.4.3.23; MetaCyc RXN-10922; Rhea 49024, 49025, 49026, 49027
H2O + O2 + 1-butanone, 4-(methylamino)-1-(3-pyridinyl)- => H2O2 + Methanamine + 4-Oxo-1-(3-pyridyl)-1-butanone
  pesudooxynicotine oxidase, rxn23373; EC 1.4.3.-, 1.4.3.24; KEGG R10103; MetaCyc RXN-13088; Rhea 33903, 33904, 33905, 33906; also called 4-(methylamino)-1-(pyridin-3-yl)butan-1-one:oxygen oxidoreductase (methylamine releasing)
H2O + O2 + 6-Hydroxypseudooxynicotine => H2O2 + Methanamine + 4-(6-hydroxy-pyridin-3-yl)-4-oxobutanal
  unnamed reaction, rxn41818; EC 1.4.3.M1; MetaCyc RXN-16529
O2 + 2-methyl-3-pentyl-4,5-dihydro-3H-pyrrole => H2O2 + 2-methyl-3-pentyl-1H-pyrrole
  unnamed reaction, rxn43921; EC 1.4.3.-; MetaCyc RXN-15777
H2O + O2 + D-Aspartate => NH3 + H2O2 + Oxaloacetate
  D-Aspartate:oxygen oxidoreductase (deaminating), rxn00263; EC 1.4.3.1, 1.4.3.15; dG'0 -23.0 +/- 1.0 kcal/mol (Group contribution); KEGG R00359; MetaCyc D-ASPARTATE-OXIDASE-RXN; Rhea 12512, 12513, 12514, 12515; also called D-aspartate oxidase; D-aspartic oxidase; aspartic oxidase
H2O + O2 + alpha-Amino acid <=> NH3 + H2O2 + 2-Oxo acid
  R06124, rxn07053; EC 1.4.3.1, 1.4.3.11, 1.4.3.2, 1.4.3.3, 1.4.3.7; KEGG R06124
H2O + O2 + D-Aspartate => NH3 + H2O2 + Oxaloacetate
  aspartic oxidase, rxn19368; EC 1.4.3.1, 1.4.3.15; dG'0 -23.0 +/- 1.0 kcal/mol (Group contribution); KEGG R00359; MetaCyc D-ASPARTATE-OXIDASE-RXN; Rhea 12512, 12513, 12514, 12515; also called D-Aspartate:oxygen oxidoreductase (deaminating); D-aspartate oxidase; D-aspartate:oxygen oxidoreductase (deaminating); D-aspartic oxidase; obsolete duplicate of rxn00263
H2O + O2 + L-Methionine => NH3 + H2O2 + 4-methylthio 2-oxobutyrate
  L-Methionine:oxygen oxidoreductase (deaminating), rxn00450; EC 1.4.3.2; KEGG R00648; Rhea 61236, 61237, 61238, 61239; also called L-amino acid oxidase; Ophio-amino-acid oxidase
H2O + O2 + L-Tryptophan => NH3 + H2O2 + Indolepyruvate
  L-Tryptophan:oxygen oxidoreductase (deaminating), rxn00477; EC 1.4.3.2; KEGG R00677; Rhea 61244, 61245, 61246, 61247
H2O + O2 + L-Phenylalanine => NH3 + H2O2 + Phenylpyruvate
  L-Phenylalanine:oxygen oxidoreductase (deaminating), rxn00488; EC 1.4.3.2; KEGG R00689; MetaCyc RXN-17130; Rhea 61240, 61241, 61242, 61243
H2O + O2 + L-Tyrosine => NH3 + H2O2 + p-hydroxyphenylpyruvate
  L-Tyrosine:oxygen oxidoreductase (deaminating), rxn00522; EC 1.4.3.2; KEGG R00729; MetaCyc RXN-12487; Rhea 61248, 61249, 61250, 61251; also called L-amino acid oxidase; Ophio-amino-acid oxidase
H2O + O2 + L-Isoleucine => NH3 + H2O2 + 3MOP
  L-Isoleucine:oxygen oxidoreductase (deaminating), rxn01574; EC 1.4.3.2; dG'0 -23.0 +/- 1.2 kcal/mol (Group contribution); KEGG R02197; Rhea 61232, 61233, 61234, 61235
H2O + O2 + L-Amino acid <=> NH3 + H2O2 + 2-Oxo acid
  L-Amino-acid:oxygen oxidoreductase (deaminating), rxn05949; EC 1.4.3.2; KEGG R01259
H2O + O2 + Amino-Acids-20 <=> NH3 + H2O2 + 2-Oxo-carboxylates
  L-amino-acid oxidase, rxn19999; EC 1.4.3.2; MetaCyc L-AMINO-ACID-OXIDASE-RXN; also called L-amino-acid:oxygen oxidoreductase (deaminating); Ophio-amino-acid oxidase; ophio-amino-acid oxidase
H2O + O2 + L-Arginine => NH3 + H2O2 + 2-Oxo-5-guanidinopentanoate
  ARG-OXIDATION-RXN.p, rxn27715; EC 1.4.3.2, 1.4.3.25; MetaCyc ARG-OXIDATION-RXN; Rhea 51404, 51405, 51406, 51407
H2O + O2 + Amino-Acids-20 <=> NH3 + H2O2 + 2-Oxo-Acids
  L-amino acid oxidase, rxn27961; EC 1.4.3.2; also called L-amino-acid oxidase; Ophio-amino-acid oxidase; not balanced as written (CPDFORMERROR)
H2O + O2 + Amino-Acids-20 <=> NH3 + H2O2 + 2-Oxo-carboxylates
  L-amino-acid oxidase, rxn37601; EC 1.4.3.2; MetaCyc L-AMINO-ACID-OXIDASE-RXN; also called L-amino-acid:oxygen oxidoreductase (deaminating); Ophio-amino-acid oxidase; ophio-amino-acid oxidase; obsolete duplicate of rxn19999
H2O + O2 + L-Alanine => NH3 + Pyruvate + H2O2
  L-amino acid oxidase, rxn38886; EC 1.4.3.2; dG'0 -23.0 +/- 0.8 kcal/mol (Group contribution); Rhea 61264, 61265, 61266, 61267; also called Ophio-amino-acid oxidase
H2O + O2 + L-Methionine => NH3 + H2O2 + 4-methylthio 2-oxobutyrate
  L-amino acid oxidase, rxn38887; EC 1.4.3.2; KEGG R00648; Rhea 61236, 61237, 61238, 61239; also called L-Methionine:oxygen oxidoreductase (deaminating); Ophio-amino-acid oxidase; obsolete duplicate of rxn00450
H2O + O2 + L-Alanine => NH3 + Pyruvate + H2O2
  L-amino acid oxidase, rxn38889; EC 1.4.3.2; dG'0 -23.0 +/- 0.8 kcal/mol (Group contribution); Rhea 61264, 61265, 61266, 61267; also called Ophio-amino-acid oxidase; obsolete duplicate of rxn38886
H2O + O2 + L-Tyrosine => NH3 + H2O2 + p-hydroxyphenylpyruvate
  L-amino acid oxidase, rxn38890; EC 1.4.3.2; KEGG R00729; MetaCyc RXN-12487; Rhea 61248, 61249, 61250, 61251; also called L-Tyrosine:oxygen oxidoreductase (deaminating); Ophio-amino-acid oxidase; obsolete duplicate of rxn00522
H2O + O2 + D-Ornithine => NH3 + H2O2 + 2-Oxo-5-aminovalerate
  D-Ornithine:oxygen oxidoreductase (deaminating), rxn01778; EC 1.4.3.3; KEGG R02457
O2 + D-Proline => H2O2 + H+ + 1-Pyrroline-2-carboxylate
  D-Proline:oxygen oxidoreductase, rxn02071; EC 1.4.3.3; KEGG R02894; also called D-Proline:oxygen oxidoreductase (deaminating)
H2O + O2 + D-Arginine => NH3 + H2O2 + 2-Oxo-5-guanidinopentanoate
  D-Arginine:oxygen oxidoreductase (deaminating), rxn02091; EC 1.4.3.3; KEGG R02923
O2 + cis-4-Hydroxy-D-proline => H2O2 + H+ + 1-Pyrroline-4-hydroxy-2-carboxylate
  cis-4-Hydroxy-D-proline:oxygen oxidoreductase (deaminating), rxn02946; EC 1.4.3.3; KEGG R04221
H2O + O2 + Cephalosporin C => NH3 + H2O2 + 7-(5-Carboxyl-5-oxopentanyl)aminocephalosporinate
  cephalosporin C:oxygen oxidoreductase (deaminating), rxn05110; EC 1.4.3.3; KEGG R07400
H2O + O2 + D-Amino acid <=> NH3 + H2O2 + 2-Oxo acid
  D-Amino-acid:oxygen oxidoreductase (deaminating), rxn05978; EC 1.4.3.3; KEGG R01340
H2O + O2 + D-Amino-Acids <=> NH3 + H2O2 + 2-Oxo-carboxylates
  D-amino-acid oxidase, rxn19365; EC 1.4.3.3; MetaCyc D-AMINO-ACID-OXIDASE-RXN; also called D-amino-acid:oxygen oxidoreductase (deaminating); L-amino acid:O2 oxidoreductase; new yellow enzyme; ophio-amino-acid oxidase
H2O + O2 + Arterenol => NH3 + H2O2 + 3,4-Dihydroxymandelaldehyde
  4-[(1R)-2-Amino-1-hydroxyethyl]-1,2-benzenediol:oxygen oxidoreductase(deaminating)(flavin-containing), rxn01836; EC 1.4.3.4; KEGG R02532; MetaCyc RXN-10907; Rhea 69076, 69077, 69078, 69079; also called 4-[(1R)-2-Amino-1-hydroxyethyl]-1,2-benzenediol:oxygen; noradrenaline oxidase; oxidoreductase(deaminating)(flavin-containing)
H2O + O2 + Serotonin => NH3 + H2O2 + 5-Hydroxyindoleacetaldehyde
  5-Hydroxytryptamine:oxygen oxidoreductase(deaminating)(flavin-containing), rxn02081; EC 1.4.3.4; KEGG R02908; MetaCyc RXN-10778; Rhea 69072, 69073, 69074, 69075; also called 5-Hydroxytryptamine:oxygen; oxidoreductase(deaminating)(flavin-containing); serotonin oxidase
H2O + O2 + L-Adrenaline => H2O2 + Methanamine + 3,4-Dihydroxymandelaldehyde
  4-[(1R)-1-Hydroxy-2-(methylamino)ethyl]-1,2-benzenediol:oxygen oxidoreductase(deaminating)(flavin-containing), rxn02087; EC 1.4.3.4; KEGG R02919; MetaCyc RXN-10908; Rhea 51168, 51169, 51170, 51171; also called 4-[(1R)-1-Hydroxy-2-(methylamino)ethyl]-1,2-benzenediol:oxygen; adrenaline oxidase; oxidoreductase(deaminating)(flavin-containing)
H2O + O2 + N-Acetylputrescine => NH3 + H2O2 + N4-Acetylaminobutanal
  N-Acetylputrescine:oxygen oxidoreductase(deaminating)(flavin-containing), rxn02826; EC 1.4.3.4; KEGG R04025; MetaCyc RXN-1; BiGG APRTO2; Rhea 70283, 70284, 70285, 70286; also called N-Acetylputrescine:oxygen; N-acetylputrescine: oxygen oxireductase (deaminating); oxidoreductase(deaminating)(flavin-containing)
H2O + O2 + 3-Methylhistamine => NH3 + H2O2 + Methylimidazoleacetaldehyde
  N-Methylhistamine:oxygen oxidoreductase (deaminating) (copper-containing), rxn03195; EC 1.4.3.4; KEGG R04674; also called (copper-containing); N-Methylhistamine:oxygen oxidoreductase (deaminating); not balanced as written (MI:+:-1)
H2O + O2 + 3-Methoxytyramine => NH3 + H2O2 + 3-Methoxy-4-hydroxyphenylacetaldehyde
  3-Methoxytyramine:oxygen oxidoreductase (deaminating) (copper-containing), rxn03342; EC 1.4.3.4; KEGG R04890; also called (copper-containing); 3-Methoxytyramine:oxygen oxidoreductase (deaminating)
H2O + O2 + L-Normetanephrine => NH3 + H2O2 + 3-Methoxy-4-hydroxyphenylglycolaldehyde
  L-Normetanephrine:oxygen oxidoreductase (deaminating) (copper-containing), rxn03345; EC 1.4.3.4; KEGG R04893; MetaCyc RXN-10910; also called (copper-containing); L-Normetanephrine:oxygen oxidoreductase (deaminating); normetanephrine oxidase
H2O + O2 + L-Metanephrine => H2O2 + Methanamine + 3-Methoxy-4-hydroxyphenylglycolaldehyde
  L-Metanephrine:oxygen oxidoreductase (deaminating) (flavin-containing), rxn03346; EC 1.4.3.4; KEGG R04894; MetaCyc RXN-10913; also called (flavin-containing); L-Metanephrine:oxygen oxidoreductase (deaminating); metanephrine oxidase
O2 + 3-Hydroxykynurenamine => NH3 + H2O2 + Quinoline-4,8-diol
  3-Hydroxykynurenamine:oxygen oxidoreductase(deaminating)(flavin-containing), rxn03358; EC 1.4.3.4; KEGG R04907; also called 3-Hydroxykynurenamine:oxygen; oxidoreductase(deaminating)(flavin-containing)
O2 + 5-Hydroxykynurenamine => NH3 + H2O2 + Quinoline-4,6-diol
  5-Hydroxykynurenamine:oxygen oxidoreductase(deaminating)(flavin-containing), rxn03359; EC 1.4.3.4; KEGG R04908; also called 5-Hydroxykynurenamine:oxygen; oxidoreductase(deaminating)(flavin-containing)
Citalopram => Citalopram aldehyde
  CHLREDRAFT_187700 hypothetical protein  [SP:A8I0K5_CHLRE], rxn11873; EC 1.4.3.4; also called CHLREDRAFT_187700 hypothetical protein [SP:A8I0K5_CHLRE]; not balanced as written (MI:C:-2/H:-8/N:-1/O:1|CI:-1)
Demethylcitalopram => Citalopram aldehyde
  CHLREDRAFT_187700 hypothetical protein  [SP:A8I0K5_CHLRE], rxn11874; EC 1.4.3.4; also called CHLREDRAFT_187700 hypothetical protein [SP:A8I0K5_CHLRE]; not balanced as written (MI:C:-1/H:-6/N:-1/O:1|CI:-1)
H2O + O2 + Didemethylcitalopram => NH3 + H2O2 + Citalopram aldehyde
  didemethylcitalopram:oxygen oxidoreductase(deaminating)(flavin-containing), rxn11875; EC 1.4.3.4; KEGG R08348; also called didemethylcitalopram:oxygen; didemethylcitalopram:oxygen oxidoreductase (deaminating); oxidoreductase(deaminating)(flavin-containing)
H2O + O2 + Citalopram <=> H2O2 + (CH3)2NH + Citalopram aldehyde
  Citalopram:oxygen oxidoreductase(deaminating)(flavin-containing), rxn12038; EC 1.4.3.4; KEGG R08346
H2O + O2 + Demethylcitalopram => H2O2 + Methanamine + Citalopram aldehyde
  Demethylcitalopram:oxygen oxidoreductase(deaminating)(flavin-containing), rxn12039; EC 1.4.3.4; KEGG R08347; also called Demethylcitalopram:oxygen; oxidoreductase(deaminating)(flavin-containing)
H2O + O2 + Serotonin => NH3 + H2O2 + 5-Hydroxyindoleacetaldehyde
  serotonin oxidase, rxn21114; EC 1.4.3.4; KEGG R02908; MetaCyc RXN-10778; Rhea 69072, 69073, 69074, 69075; also called 5-Hydroxytryptamine:oxygen; 5-Hydroxytryptamine:oxygen oxidoreductase(deaminating)(flavin-containing); oxidoreductase(deaminating)(flavin-containing); obsolete duplicate of rxn02081
H2O + O2 + Arterenol => NH3 + H2O2 + 3,4-Dihydroxymandelaldehyde
  noradrenaline oxidase, rxn21211; EC 1.4.3.4; KEGG R02532; MetaCyc RXN-10907; Rhea 69076, 69077, 69078, 69079; also called 4-[(1R)-2-Amino-1-hydroxyethyl]-1,2-benzenediol:oxygen; 4-[(1R)-2-Amino-1-hydroxyethyl]-1,2-benzenediol:oxygen oxidoreductase(deaminating)(flavin-containing); oxidoreductase(deaminating)(flavin-containing); obsolete duplicate of rxn01836
H2O + O2 + L-Adrenaline => H2O2 + Methanamine + 3,4-Dihydroxymandelaldehyde
  adrenaline oxidase, rxn21212; EC 1.4.3.4; KEGG R02919; MetaCyc RXN-10908; Rhea 51168, 51169, 51170, 51171; also called 4-[(1R)-1-Hydroxy-2-(methylamino)ethyl]-1,2-benzenediol:oxygen; 4-[(1R)-1-Hydroxy-2-(methylamino)ethyl]-1,2-benzenediol:oxygen oxidoreductase(deaminating)(flavin-containing); oxidoreductase(deaminating)(flavin-containing); obsolete duplicate of rxn02087
H2O + O2 + L-Normetanephrine => NH3 + H2O2 + 3-Methoxy-4-hydroxyphenylglycolaldehyde
  normetanephrine oxidase, rxn21214; EC 1.4.3.4; KEGG R04893; MetaCyc RXN-10910; also called (copper-containing); L-Normetanephrine:oxygen oxidoreductase (deaminating); L-Normetanephrine:oxygen oxidoreductase (deaminating) (copper-containing); obsolete duplicate of rxn03345
H2O + O2 + L-Metanephrine => H2O2 + Methanamine + 3-Methoxy-4-hydroxyphenylglycolaldehyde
  metanephrine oxidase, rxn21216; EC 1.4.3.4; KEGG R04894; MetaCyc RXN-10913; also called (flavin-containing); L-Metanephrine:oxygen oxidoreductase (deaminating); L-Metanephrine:oxygen oxidoreductase (deaminating) (flavin-containing); obsolete duplicate of rxn03346
H2O + O2 + 5-MeOT => NH3 + H2O2 + 5-methoxyindoleacetaldehyde
  5-methoxytryptamine oxidase, rxn21368; EC 1.4.3.4; MetaCyc RXN-11067; Rhea 59600, 59601, 59602, 59603
H2O + O2 + Monoamines <=> H2O2 + Aldehydes + Primary-Amines
  tyraminase, rxn25691; EC 1.4.3.4; MetaCyc RXN-9598; also called MAO; MAO A; MAO B; MAO-A
H2O + O2 + Monoamines <=> H2O2 + Aldehydes + Primary-Amines
  tyraminase, rxn25692; EC 1.4.3.4; MetaCyc RXN-9598; also called MAO; MAO A; MAO B; MAO-A; obsolete duplicate of rxn25691
H2O + O2 + N-Acetylputrescine => NH3 + H2O2 + N4-Acetylaminobutanal
  N-acetylputrescine: oxygen oxireductase (deaminating), rxn30351; EC 1.4.3.4; KEGG R04025; MetaCyc RXN-1; BiGG APRTO2; Rhea 70283, 70284, 70285, 70286; also called N-Acetylputrescine:oxygen; N-Acetylputrescine:oxygen oxidoreductase(deaminating)(flavin-containing); oxidoreductase(deaminating)(flavin-containing); obsolete duplicate of rxn02826, rxn31993, rxn31997
H2O + O2 + N-Acetylputrescine => NH3 + H2O2 + N4-Acetylaminobutanal
  N-Acetylputrescine:oxygen, rxn31993; EC 1.4.3.4; KEGG R04025; MetaCyc RXN-1; BiGG APRTO2; Rhea 70283, 70284, 70285, 70286; also called N-Acetylputrescine:oxygen oxidoreductase(deaminating)(flavin-containing); N-acetylputrescine: oxygen oxireductase (deaminating); oxidoreductase(deaminating)(flavin-containing); obsolete duplicate of rxn02826, rxn30351, rxn31997
H2O + O2 + N-Acetylputrescine => NH3 + H2O2 + N4-Acetylaminobutanal
  N-Acetylputrescine:oxygen, rxn31997; EC 1.4.3.4; KEGG R04025; MetaCyc RXN-1; BiGG APRTO2; Rhea 70283, 70284, 70285, 70286; also called N-Acetylputrescine:oxygen oxidoreductase(deaminating)(flavin-containing); N-acetylputrescine: oxygen oxireductase (deaminating); oxidoreductase(deaminating)(flavin-containing); obsolete duplicate of rxn02826, rxn30351, rxn31993
H2O + O2 + Didemethylcitalopram => NH3 + H2O2 + Citalopram aldehyde
  didemethylcitalopram:oxygen oxidoreductase (deaminating), rxn34679; EC 1.4.3.4; KEGG R08348; also called didemethylcitalopram:oxygen; didemethylcitalopram:oxygen oxidoreductase(deaminating)(flavin-containing); oxidoreductase(deaminating)(flavin-containing); obsolete duplicate of rxn11875
H2O + O2 + Pyridoxamine phosphate => NH3 + Pyridoxal phosphate + H2O2
  Pyridoxamine-5'-phosphate:oxygen oxidoreductase (deaminating), rxn00208; EC 1.4.3.5; KEGG R00277; MetaCyc PMPOXI-RXN; BiGG PDX3_1, PDX3_5, PYAM5PO; Rhea 15817, 15818, 15819, 15820; also called PMP oxidase; PdxH; Pyridoxamine 5'-phosphate oxidase; pyridoxal 5'-phosphate synthase
O2 + Pyridoxine phosphate => Pyridoxal phosphate + H2O2
  Pyridoxine 5-phosphate:oxygen oxidoreductase, rxn00209; EC 1.4.3.5; KEGG R00278; MetaCyc PNPOXI-RXN; BiGG PDX3_2, PDX5PO, PDX5POi; Rhea 15149, 15150, 15151, 15152; also called PMP oxidase; PdxH; Pyridoxine 5-phosphate:oxygen oxidoreductase (deaminating); pyridoxal 5'-phosphate synthase
H2O + O2 + PM => NH3 + H2O2 + Pyridoxal
  Pyridoxamine:oxygen oxidoreductase (deaminating), rxn01251; EC 1.4.3.5; KEGG R01710; MetaCyc RXN-14203; BiGG PDX3_4; Rhea 30775, 30776, 30777, 30778; also called Pyridoxamine 5'-phosphate oxidase
H2O + O2 + Pyridoxamine phosphate => NH3 + Pyridoxal phosphate + H2O2
  pyridoxamine 5'-phosphate oxidase, rxn30055; EC 1.4.3.5; KEGG R00277; MetaCyc PMPOXI-RXN; BiGG PDX3_1, PDX3_5, PYAM5PO; Rhea 15817, 15818, 15819, 15820; also called PMP oxidase; PdxH; Pyridoxamine-5'-phosphate:oxygen oxidoreductase (deaminating); pyridoxal 5'-phosphate synthase; obsolete duplicate of rxn00208, rxn30747, rxn31960
H2O + O2 + Pyridoxamine phosphate => NH3 + Pyridoxal phosphate + H2O2
  PMPOXI-RXN, rxn30747; EC 1.4.3.5; KEGG R00277; MetaCyc PMPOXI-RXN; BiGG PDX3_1, PDX3_5, PYAM5PO; Rhea 15817, 15818, 15819, 15820; also called PMP oxidase; PdxH; Pyridoxamine 5'-phosphate oxidase; Pyridoxamine-5'-phosphate:oxygen oxidoreductase (deaminating); obsolete duplicate of rxn00208, rxn30055, rxn31960
H2O + O2 + Pyridoxamine phosphate => NH3 + Pyridoxal phosphate + H2O2
  1.4.3.5 (plastidal), rxn31960; EC 1.4.3.5; KEGG R00277; MetaCyc PMPOXI-RXN; BiGG PDX3_1, PDX3_5, PYAM5PO; Rhea 15817, 15818, 15819, 15820; also called PMP oxidase; PdxH; Pyridoxamine 5'-phosphate oxidase; Pyridoxamine-5'-phosphate:oxygen oxidoreductase (deaminating); obsolete duplicate of rxn00208, rxn30055, rxn30747
H2O + O2 + PM => NH3 + H2O2 + Pyridoxal
  Pyridoxamine:oxygen oxidoreductase (deaminating), rxn35556; EC 1.4.3.5; KEGG R01710; MetaCyc RXN-14203; BiGG PDX3_4; Rhea 30775, 30776, 30777, 30778; also called Pyridoxamine 5'-phosphate oxidase; obsolete duplicate of rxn01251
O2 + Pyridoxine phosphate => Pyridoxal phosphate + H2O2
  1.4.3.5 (plastidal), rxn38693; EC 1.4.3.5; KEGG R00278; MetaCyc PNPOXI-RXN; BiGG PDX3_2, PDX5PO, PDX5POi; Rhea 15149, 15150, 15151, 15152; also called PMP oxidase; PdxH; Pyridoxine 5-phosphate:oxygen oxidoreductase; Pyridoxine 5-phosphate:oxygen oxidoreductase (deaminating); obsolete duplicate of rxn00209
H2O + O2 + Aminoethanol => NH3 + H2O2 + Glycolaldehyde
  Ethanolamine:oxygen oxidoreductase (deaminating), rxn01072; EC 1.4.3.8; dG'0 -24.0 +/- 0.7 kcal/mol (Group contribution); KEGG R01469; MetaCyc ETHANOLAMINE-OXIDASE-RXN; Rhea 18581, 18582, 18583, 18584; also called ethanolamine oxidase
H2O + O2 + Putrescine => NH3 + H2O2 + 4-Aminobutanal
  Putrescine:oxygen oxidoreductase (deaminating), rxn00852; EC 1.4.3.10, 1.4.3.22; dG'0 -24.0 +/- 1.3 kcal/mol (Group contribution); KEGG R01151; MetaCyc PUTRESCINE-OXIDASE-RXN; Rhea 18273, 18274, 18275, 18276; also called putrescine oxidase; putrescine:oxygen oxidoreductase
H2O + O2 + Amine <=> NH3 + H2O2 + RCHO
  R06133, rxn07055; EC 1.4.3.10, 1.4.3.12, 1.4.3.22, 1.4.3.4, 1.4.3.5, 1.4.3.8; KEGG R06133; not balanced as written (MI:C:1/H:3|CI:1)
H2O + O2 + Putrescine => NH3 + H2O2 + 4-Aminobutanal
  putrescine:oxygen oxidoreductase (deaminating), rxn20637; EC 1.4.3.10, 1.4.3.22; dG'0 -24.0 +/- 1.3 kcal/mol (Group contribution); KEGG R01151; MetaCyc PUTRESCINE-OXIDASE-RXN; Rhea 18273, 18274, 18275, 18276; also called putrescine oxidase; putrescine:oxygen oxidoreductase; obsolete duplicate of rxn00852, rxn20638, rxn35374
H2O + O2 + Putrescine => NH3 + H2O2 + 4-Aminobutanal
  putrescine:oxygen oxidoreductase (deaminating), rxn20638; EC 1.4.3.10, 1.4.3.22; dG'0 -24.0 +/- 1.3 kcal/mol (Group contribution); KEGG R01151; MetaCyc PUTRESCINE-OXIDASE-RXN; Rhea 18273, 18274, 18275, 18276; also called putrescine oxidase; putrescine:oxygen oxidoreductase; obsolete duplicate of rxn00852, rxn20637, rxn35374
H2O + O2 + Putrescine => NH3 + H2O2 + 4-Aminobutanal
  putrescine:oxygen oxidoreductase, rxn35374; EC 1.4.3.10, 1.4.3.22; dG'0 -24.0 +/- 1.3 kcal/mol (Group contribution); KEGG R01151; MetaCyc PUTRESCINE-OXIDASE-RXN; Rhea 18273, 18274, 18275, 18276; also called Putrescine:oxygen oxidoreductase (deaminating); putrescine oxidase; putrescine:oxygen oxidoreductase (deaminating); obsolete duplicate of rxn00852, rxn20637, rxn20638
H2O + O2 + L-Glutamate => NH3 + 2-Oxoglutarate + H2O2
  L-Glutamate:oxygen oxidoreductase (deaminating), rxn00185; EC 1.4.3.11; dG'0 -23.0 +/- 1.1 kcal/mol (Group contribution); KEGG R00250; MetaCyc L-GLUTAMATE-OXIDASE-RXN; Rhea 20728, 20729, 20730, 20731; also called L-glutamate oxidase; L-glutamic acid oxidase; glutamate (acceptor) dehydrogenase; glutamate oxidase
H2O + O2 + Cyclohexanamine => NH3 + H2O2 + Cyclohexanone
  Cyclohexylamine:oxygen oxidoreductase (deaminating), rxn01600; EC 1.4.3.12; KEGG R02233; MetaCyc CYCLOHEXYLAMINE-OXIDASE-RXN; Rhea 18433, 18434, 18435, 18436; also called cyclohexylamine oxidase